Curated chemical-gene interactions, Comparative Toxicogenomics Database (part 2 of 8)
Organism: Mus musculus

- [lard co-treated with Cholesterol, Dietary co-treated with Dietary Sucrose co-treated with the compound co-treated with Glucose co-treated with Herbicides] results in decreased expression of CCR6 mRNA (PMID 37567420)
- [lard co-treated with Cholesterol, Dietary co-treated with Dietary Sucrose co-treated with the compound co-treated with Glucose co-treated with Glyphosate] results in increased expression of CCR7 mRNA (PMID 37567420)
- [the compound co-treated with Ethanol] results in increased expression of CD163 mRNA (PMID 26858005)
- [lard co-treated with Cholesterol, Dietary co-treated with Dietary Sucrose co-treated with the compound co-treated with Glucose co-treated with Glyphosate] results in increased expression of CD163 mRNA (PMID 37567420)
- [lard co-treated with Cholesterol, Dietary co-treated with Dietary Sucrose co-treated with the compound co-treated with Glucose co-treated with Glyphosate] results in decreased expression of CD19 mRNA (PMID 37567420)
- [lard co-treated with Cholesterol, Dietary co-treated with Dietary Sucrose co-treated with the compound co-treated with Glucose] results in increased expression of CD19 mRNA (PMID 37567420)
- [lard co-treated with Cholesterol, Dietary co-treated with Dietary Sucrose co-treated with the compound co-treated with Glucose co-treated with 2,4-Dichlorophenoxyacetic Acid] results in increased expression of CD209F mRNA (PMID 37567420)
- [lard co-treated with Cholesterol, Dietary co-treated with Dietary Sucrose co-treated with the compound co-treated with Glucose] results in decreased expression of CD226 mRNA (PMID 37567420)
- [lard co-treated with Cholesterol, Dietary co-treated with Dietary Sucrose co-treated with the compound co-treated with Glucose] results in decreased expression of CD247 mRNA (PMID 37567420)
- [lard co-treated with Cholesterol, Dietary co-treated with Dietary Sucrose co-treated with the compound co-treated with Glucose co-treated with Glyphosate] results in increased expression of CD300A mRNA (PMID 37567420)
- [lard co-treated with Cholesterol, Dietary co-treated with Dietary Sucrose co-treated with the compound co-treated with Glucose] results in increased expression of CD300LB mRNA (PMID 37567420)
- [lard co-treated with Cholesterol, Dietary co-treated with Dietary Sucrose co-treated with the compound co-treated with Glucose] results in decreased expression of CD3E mRNA (PMID 37567420)
- [lard co-treated with Cholesterol, Dietary co-treated with Dietary Sucrose co-treated with the compound co-treated with Glucose co-treated with 2,4-Dichlorophenoxyacetic Acid] results in increased expression of CD40LG mRNA (PMID 37567420)
- [lard co-treated with Cholesterol, Dietary co-treated with Dietary Sucrose co-treated with the compound co-treated with Glucose] results in increased expression of CD44 mRNA (PMID 37567420)
- [lard co-treated with Cholesterol, Dietary co-treated with Dietary Sucrose co-treated with the compound co-treated with Glucose co-treated with Glyphosate] results in increased expression of CD48 mRNA (PMID 37567420)
- [lard co-treated with Cholesterol, Dietary co-treated with Dietary Sucrose co-treated with the compound co-treated with Glucose co-treated with 2,4-Dichlorophenoxyacetic Acid] results in increased expression of CD5 mRNA (PMID 37567420)
- [lard co-treated with Cholesterol, Dietary co-treated with Dietary Sucrose co-treated with the compound co-treated with Glucose co-treated with Glyphosate] results in increased expression of CD52 mRNA (PMID 37567420)
- [lard co-treated with Cholesterol, Dietary co-treated with Dietary Sucrose co-treated with the compound co-treated with Glucose co-treated with Glyphosate] results in increased expression of CD6 mRNA (PMID 37567420)
- [FGF21 gene mutant form results in increased susceptibility to the compound] which results in increased expression of CD68 mRNA (PMID 28123933)
- [the compound co-treated with Ethanol] results in increased expression of CD68 mRNA (PMID 26858005)
- [lard co-treated with Cholesterol, Dietary co-treated with Dietary Sucrose co-treated with the compound co-treated with Glucose co-treated with Glyphosate] results in increased expression of CD74 mRNA (PMID 37567420)
- [lard co-treated with Cholesterol, Dietary co-treated with Dietary Sucrose co-treated with the compound co-treated with Glucose] results in decreased expression of CD8B1 mRNA (PMID 37567420)
- [lard co-treated with Cholesterol, Dietary co-treated with Dietary Sucrose co-treated with the compound co-treated with Glucose] results in decreased expression of CD96 mRNA (PMID 37567420)
- [lard co-treated with Cholesterol, Dietary co-treated with Dietary Sucrose co-treated with the compound co-treated with Glucose co-treated with Glyphosate] results in increased expression of CDK1 mRNA (PMID 37567420)
- [lard co-treated with Cholesterol, Dietary co-treated with Dietary Sucrose co-treated with the compound co-treated with Glucose co-treated with Herbicides] results in decreased expression of CDK1 mRNA (PMID 37567420)
- [lard co-treated with Cholesterol, Dietary co-treated with Dietary Sucrose co-treated with the compound co-treated with Glucose co-treated with Herbicides] results in decreased expression of CEACAM19 mRNA (PMID 37567420)
- [lard co-treated with Cholesterol, Dietary co-treated with Dietary Sucrose co-treated with the compound co-treated with Glucose co-treated with 2,4-Dichlorophenoxyacetic Acid] results in increased expression of CEACAM3 mRNA (PMID 37567420)
- [lard co-treated with Cholesterol, Dietary co-treated with Dietary Sucrose co-treated with the compound co-treated with Glucose co-treated with Glyphosate] results in decreased expression of CELF3 mRNA (PMID 37567420)
- [lard co-treated with Cholesterol, Dietary co-treated with Dietary Sucrose co-treated with the compound co-treated with Glucose] results in increased expression of CELF4 mRNA (PMID 37567420)
- [lard co-treated with Cholesterol, Dietary co-treated with Dietary Sucrose co-treated with the compound co-treated with Glucose co-treated with 2,4-Dichlorophenoxyacetic Acid] results in decreased expression of CELSR3 mRNA (PMID 37567420)
- [lard co-treated with Cholesterol, Dietary co-treated with Dietary Sucrose co-treated with the compound co-treated with Glucose] results in increased expression of CELSR3 mRNA (PMID 37567420)
- [lard co-treated with Cholesterol, Dietary co-treated with Dietary Sucrose co-treated with the compound co-treated with Glucose] results in increased expression of CENPF mRNA (PMID 37567420)
- [lard co-treated with Cholesterol, Dietary co-treated with Dietary Sucrose co-treated with the compound co-treated with Glucose co-treated with 2,4-Dichlorophenoxyacetic Acid] results in increased expression of CES1G mRNA (PMID 37567420)
- [lard co-treated with Cholesterol, Dietary co-treated with Dietary Sucrose co-treated with the compound co-treated with Glucose] results in decreased expression of CES1G mRNA (PMID 37567420)
- [lard co-treated with Cholesterol, Dietary co-treated with Dietary Sucrose co-treated with the compound co-treated with Glucose] results in decreased expression of CES2B mRNA (PMID 37567420)
- [lard co-treated with Cholesterol, Dietary co-treated with Dietary Sucrose co-treated with the compound co-treated with Glucose co-treated with Herbicides] results in increased expression of CES2H mRNA (PMID 37567420)
- [lard co-treated with Cholesterol, Dietary co-treated with Dietary Sucrose co-treated with the compound co-treated with Glucose co-treated with Herbicides] results in decreased expression of CFAP74 mRNA (PMID 37567420)
- [lard co-treated with Cholesterol, Dietary co-treated with Dietary Sucrose co-treated with the compound co-treated with Glucose co-treated with Herbicides] results in increased expression of CFAP97D1 mRNA (PMID 37567420)
- [lard co-treated with Cholesterol, Dietary co-treated with Dietary Sucrose co-treated with the compound co-treated with Glucose] results in decreased expression of CFD mRNA (PMID 37567420)
- [lard co-treated with Cholesterol, Dietary co-treated with Dietary Sucrose co-treated with the compound co-treated with Glucose] results in decreased expression of CHGB mRNA (PMID 37567420)
- [lard co-treated with Cholesterol, Dietary co-treated with Dietary Sucrose co-treated with the compound co-treated with Glucose co-treated with Herbicides] results in decreased expression of CHRDL2 mRNA (PMID 37567420)
- [lard co-treated with Cholesterol, Dietary co-treated with Dietary Sucrose co-treated with the compound co-treated with Glucose] results in increased expression of CHRDL2 mRNA (PMID 37567420)
- [lard co-treated with Cholesterol, Dietary co-treated with Dietary Sucrose co-treated with the compound co-treated with Glucose] results in decreased expression of CHRNA2 mRNA (PMID 37567420)
- [lard co-treated with Cholesterol, Dietary co-treated with Dietary Sucrose co-treated with the compound co-treated with Glucose co-treated with 2,4-Dichlorophenoxyacetic Acid] results in decreased expression of CIMAP1C mRNA (PMID 37567420)
- [lard co-treated with Cholesterol, Dietary co-treated with Dietary Sucrose co-treated with the compound co-treated with Glucose co-treated with Glyphosate] results in increased expression of CKAP2 mRNA (PMID 37567420)
- [lard co-treated with Cholesterol, Dietary co-treated with Dietary Sucrose co-treated with the compound co-treated with Glucose] results in increased expression of CLCA3A2 mRNA (PMID 37567420)
- [lard co-treated with Cholesterol, Dietary co-treated with Dietary Sucrose co-treated with the compound co-treated with Glucose co-treated with Glyphosate] results in decreased expression of CLEC2E mRNA (PMID 37567420)
- [lard co-treated with Cholesterol, Dietary co-treated with Dietary Sucrose co-treated with the compound co-treated with Glucose] results in decreased expression of CLEC2H mRNA (PMID 37567420)
- [lard co-treated with Cholesterol, Dietary co-treated with Dietary Sucrose co-treated with the compound co-treated with Glucose] results in increased expression of CLEC4E mRNA (PMID 37567420)
- [lard co-treated with Cholesterol, Dietary co-treated with Dietary Sucrose co-treated with the compound co-treated with Glucose co-treated with Glyphosate] results in increased expression of CLEC4N mRNA (PMID 37567420)
- [lard co-treated with Cholesterol, Dietary co-treated with Dietary Sucrose co-treated with the compound co-treated with Glucose] results in decreased expression of CLHC1 mRNA (PMID 37567420)
- [lard co-treated with Cholesterol, Dietary co-treated with Dietary Sucrose co-treated with the compound co-treated with Glucose] results in increased expression of CLIC6 mRNA (PMID 37567420)
- [lard co-treated with Cholesterol, Dietary co-treated with Dietary Sucrose co-treated with the compound co-treated with Glucose co-treated with Glyphosate] results in increased expression of CLSPN mRNA (PMID 37567420)
- [lard co-treated with Cholesterol, Dietary co-treated with Dietary Sucrose co-treated with the compound co-treated with Glucose] results in increased expression of CLSTN3 mRNA (PMID 37567420)
- [lard co-treated with Cholesterol, Dietary co-treated with Dietary Sucrose co-treated with the compound co-treated with Glucose] results in increased expression of CMA1 mRNA (PMID 37567420)
- [lard co-treated with Cholesterol, Dietary co-treated with Dietary Sucrose co-treated with the compound co-treated with Glucose] results in decreased expression of CNTN4 mRNA (PMID 37567420)
- [lard co-treated with Cholesterol, Dietary co-treated with Dietary Sucrose co-treated with the compound co-treated with Glucose co-treated with 2,4-Dichlorophenoxyacetic Acid] results in increased expression of CNTNAP2 mRNA (PMID 37567420)
- [lard co-treated with Cholesterol, Dietary co-treated with Dietary Sucrose co-treated with the compound co-treated with Glucose co-treated with Herbicides] results in increased expression of CNTNAP5A mRNA (PMID 37567420)
- [lard co-treated with Cholesterol, Dietary co-treated with Dietary Sucrose co-treated with the compound co-treated with Glucose] results in decreased expression of COL19A1 mRNA (PMID 37567420)
- [Dietary Fats co-treated with Cholesterol, Dietary co-treated with Dietary Sucrose co-treated with the compound co-treated with Ethanol] results in decreased expression of COL1A1 protein (PMID 37271273)
- [Dietary Fats co-treated with Cholesterol, Dietary co-treated with Dietary Sucrose co-treated with the compound co-treated with Ethanol] results in increased expression of COL1A1 mRNA (PMID 37271273)
- [Dietary Fats co-treated with Cholesterol, Dietary co-treated with Dietary Sucrose co-treated with the compound] results in increased expression of COL1A1 mRNA (PMID 37271273)
- [lard co-treated with Cholesterol, Dietary co-treated with Dietary Sucrose co-treated with the compound co-treated with Glucose] results in increased expression of COL27A1 mRNA (PMID 37567420)
- [lard co-treated with Cholesterol, Dietary co-treated with Dietary Sucrose co-treated with the compound co-treated with Glucose] results in decreased expression of COL5A2 mRNA (PMID 37567420)
- [lard co-treated with Cholesterol, Dietary co-treated with Dietary Sucrose co-treated with the compound co-treated with Glucose] results in decreased expression of COL6A4 mRNA (PMID 37567420)
- [lard co-treated with Cholesterol, Dietary co-treated with Dietary Sucrose co-treated with the compound co-treated with Glucose co-treated with 2,4-Dichlorophenoxyacetic Acid] results in increased expression of COL6A5 mRNA (PMID 37567420)
- [lard co-treated with Cholesterol, Dietary co-treated with Dietary Sucrose co-treated with the compound co-treated with Glucose] results in decreased expression of COL6A5 mRNA (PMID 37567420)
- [lard co-treated with Cholesterol, Dietary co-treated with Dietary Sucrose co-treated with the compound co-treated with Glucose co-treated with 2,4-Dichlorophenoxyacetic Acid] results in increased expression of COL6A6 mRNA (PMID 37567420)
- [lard co-treated with Cholesterol, Dietary co-treated with Dietary Sucrose co-treated with the compound co-treated with Glucose] results in decreased expression of COL6A6 mRNA (PMID 37567420)
- [lard co-treated with Cholesterol, Dietary co-treated with Dietary Sucrose co-treated with the compound co-treated with Glucose co-treated with Glyphosate] results in increased expression of COL8A2 mRNA (PMID 37567420)
- [lard co-treated with Cholesterol, Dietary co-treated with Dietary Sucrose co-treated with the compound co-treated with Glucose co-treated with Glyphosate] results in decreased expression of COX6A2 mRNA (PMID 37567420)
- [lard co-treated with Cholesterol, Dietary co-treated with Dietary Sucrose co-treated with the compound co-treated with Glucose co-treated with Herbicides] results in decreased expression of COX6C2 mRNA (PMID 37567420)
- [lard co-treated with Cholesterol, Dietary co-treated with Dietary Sucrose co-treated with the compound co-treated with Glucose] results in decreased expression of CPE mRNA (PMID 37567420)
- [lard co-treated with Cholesterol, Dietary co-treated with Dietary Sucrose co-treated with the compound co-treated with Glucose co-treated with 2,4-Dichlorophenoxyacetic Acid] results in increased expression of CREB3L3 mRNA (PMID 37567420)
- [lard co-treated with Cholesterol, Dietary co-treated with Dietary Sucrose co-treated with the compound co-treated with Glucose] results in increased expression of CRTAC1 mRNA (PMID 37567420)
- [lard co-treated with Cholesterol, Dietary co-treated with Dietary Sucrose co-treated with the compound co-treated with Glucose co-treated with Herbicides] results in decreased expression of CRYAA mRNA (PMID 37567420)
- [lard co-treated with Cholesterol, Dietary co-treated with Dietary Sucrose co-treated with the compound co-treated with Glucose] results in decreased expression of CRYAA mRNA (PMID 37567420)
- [lard co-treated with Cholesterol, Dietary co-treated with Dietary Sucrose co-treated with the compound co-treated with Glucose] results in increased expression of CRYBG2 mRNA (PMID 37567420)
- [lard co-treated with Cholesterol, Dietary co-treated with Dietary Sucrose co-treated with the compound co-treated with Glucose co-treated with 2,4-Dichlorophenoxyacetic Acid] results in decreased expression of CST6 mRNA (PMID 37567420)
- [lard co-treated with Cholesterol, Dietary co-treated with Dietary Sucrose co-treated with the compound co-treated with Glucose] results in decreased expression of CTSW mRNA (PMID 37567420)
- [lard co-treated with Cholesterol, Dietary co-treated with Dietary Sucrose co-treated with the compound co-treated with Glucose] results in increased expression of CXCL1 mRNA (PMID 37567420)
- [lard co-treated with Cholesterol, Dietary co-treated with Dietary Sucrose co-treated with the compound co-treated with Glucose co-treated with Glyphosate] results in increased expression of CXCL10 mRNA (PMID 37567420)
- [lard co-treated with Cholesterol, Dietary co-treated with Dietary Sucrose co-treated with the compound co-treated with Glucose co-treated with Glyphosate] results in increased expression of CXCL9 mRNA (PMID 37567420)
- [lard co-treated with Cholesterol, Dietary co-treated with Dietary Sucrose co-treated with the compound co-treated with Glucose] results in decreased expression of CYM mRNA (PMID 37567420)
- Sorbic Acid affects the reaction [the compound affects the expression of CYP17A1 mRNA] (PMID 39519554)
- [Dietary Fats co-treated with the compound] results in increased expression of CYP1A1 mRNA (PMID 26102010, 29416063)
- alpha-Tocopherol inhibits the reaction [[Dietary Fats co-treated with the compound] results in increased expression of CYP1A2 mRNA] (PMID 26102010)
- [Dietary Fats co-treated with the compound] results in increased expression of CYP1A2 mRNA (PMID 26102010)
- tetrahydrocurcumin inhibits the reaction [[Dietary Fats co-treated with the compound] results in increased expression of CYP1A2 mRNA] (PMID 26102010)
- [Dietary Fats co-treated with the compound] results in increased expression of CYP1B1 mRNA (PMID 26102010)
- [Dietary Fats co-treated with the compound] results in increased expression of CYP1B1 protein (PMID 26102010)
- tetrahydrocurcumin inhibits the reaction [[Dietary Fats co-treated with the compound] results in increased expression of CYP1B1 mRNA] (PMID 26102010)
- tetrahydrocurcumin inhibits the reaction [[Dietary Fats co-treated with the compound] results in increased expression of CYP1B1 protein] (PMID 26102010)
- [lard co-treated with Cholesterol, Dietary co-treated with Dietary Sucrose co-treated with the compound co-treated with Glucose co-treated with 2,4-Dichlorophenoxyacetic Acid] results in increased expression of CYP26B1 mRNA (PMID 37567420)
- [lard co-treated with Cholesterol, Dietary co-treated with Dietary Sucrose co-treated with the compound co-treated with Glucose] results in increased expression of CYP27B1 mRNA (PMID 37567420)
- Sodium Benzoate affects the reaction [the compound affects the expression of CYP2A4 mRNA] (PMID 39519554)
- Sorbic Acid affects the reaction [the compound affects the expression of CYP2A4 mRNA] (PMID 39519554)
- [lard co-treated with Cholesterol, Dietary co-treated with Dietary Sucrose co-treated with the compound co-treated with Glucose] results in decreased expression of CYP2A5 mRNA (PMID 37567420)
- Sodium Benzoate affects the reaction [the compound affects the expression of CYP2A5 mRNA] (PMID 39519554)
- Sorbic Acid affects the reaction [the compound affects the expression of CYP2A5 mRNA] (PMID 39519554)
- [lard co-treated with Cholesterol, Dietary co-treated with Dietary Sucrose co-treated with the compound co-treated with Glucose] results in decreased expression of CYP2B10 mRNA (PMID 37567420)
- Sorbic Acid affects the reaction [the compound affects the expression of CYP2B10 mRNA] (PMID 39519554)
- Sorbic Acid affects the reaction [the compound affects the expression of CYP2B9 mRNA] (PMID 39519554)
- alpha-Tocopherol inhibits the reaction [[Dietary Fats co-treated with the compound] results in increased expression of CYP2C29 protein] (PMID 26102010)
- [Dietary Fats co-treated with the compound] results in increased expression of CYP2C29 mRNA (PMID 26102010)
- [Dietary Fats co-treated with the compound] results in increased expression of CYP2C29 protein (PMID 26102010)
- tetrahydrocurcumin inhibits the reaction [[Dietary Fats co-treated with the compound] results in increased expression of CYP2C29 mRNA] (PMID 26102010)
- tetrahydrocurcumin inhibits the reaction [[Dietary Fats co-treated with the compound] results in increased expression of CYP2C29 protein] (PMID 26102010)
- [lard co-treated with Cholesterol, Dietary co-treated with Dietary Sucrose co-treated with the compound co-treated with Glucose] results in increased expression of CYP2C38 mRNA (PMID 37567420)
- [lard co-treated with Cholesterol, Dietary co-treated with Dietary Sucrose co-treated with the compound co-treated with Glucose co-treated with Herbicides] results in decreased expression of CYP2C69 mRNA (PMID 37567420)
- [lard co-treated with Cholesterol, Dietary co-treated with Dietary Sucrose co-treated with the compound co-treated with Glucose co-treated with 2,4-Dichlorophenoxyacetic Acid] results in decreased expression of CYP2D10 mRNA (PMID 37567420)
- [lard co-treated with Cholesterol, Dietary co-treated with Dietary Sucrose co-treated with the compound co-treated with Glucose co-treated with Herbicides] results in increased expression of CYP2D34 mRNA (PMID 37567420)
- [lard co-treated with Cholesterol, Dietary co-treated with Dietary Sucrose co-treated with the compound co-treated with Glucose] results in increased expression of CYP2D37-PS mRNA (PMID 37567420)
- Sorbic Acid affects the reaction [the compound affects the expression of CYP2D9 mRNA] (PMID 39519554)
- [Dietary Fats co-treated with Cholesterol, Dietary co-treated with Dietary Sucrose co-treated with the compound co-treated with Ethanol] results in increased expression of CYP2E1 mRNA (PMID 37271273)
- [Dietary Fats co-treated with Cholesterol, Dietary co-treated with Dietary Sucrose co-treated with the compound co-treated with Ethanol] results in increased expression of CYP2E1 protein (PMID 37271273)
- [Dietary Fats co-treated with Cholesterol, Dietary co-treated with Dietary Sucrose co-treated with the compound] results in increased expression of CYP2E1 mRNA (PMID 37271273)
- Ethanol promotes the reaction [the compound results in increased expression of CYP2E1 protein] (PMID 26858005)
- [lard co-treated with Cholesterol, Dietary co-treated with Dietary Sucrose co-treated with the compound co-treated with Glucose co-treated with 2,4-Dichlorophenoxyacetic Acid] results in decreased expression of CYP2J15-PS mRNA (PMID 37567420)
- alpha-Tocopherol inhibits the reaction [[Dietary Fats co-treated with the compound] results in increased expression of CYP3A11 mRNA] (PMID 26102010)
- [Dietary Fats co-treated with the compound] results in increased expression of CYP3A11 mRNA (PMID 26102010)
- tetrahydrocurcumin inhibits the reaction [[Dietary Fats co-treated with the compound] results in increased expression of CYP3A11 mRNA] (PMID 26102010)
- [lard co-treated with Cholesterol, Dietary co-treated with Dietary Sucrose co-treated with the compound co-treated with Glucose] results in increased expression of CYP3A13 mRNA (PMID 37567420)
- [lard co-treated with Cholesterol, Dietary co-treated with Dietary Sucrose co-treated with the compound co-treated with Glucose co-treated with Herbicides] results in increased expression of CYP4A12A mRNA (PMID 37567420)
- Sorbic Acid affects the reaction [the compound affects the expression of CYP4A12B mRNA] (PMID 39519554)
- [lard co-treated with Cholesterol, Dietary co-treated with Dietary Sucrose co-treated with the compound co-treated with Glucose co-treated with 2,4-Dichlorophenoxyacetic Acid] results in increased expression of CYP4A14 mRNA (PMID 37567420)
- [lard co-treated with Cholesterol, Dietary co-treated with Dietary Sucrose co-treated with the compound co-treated with Glucose co-treated with Herbicides] results in increased expression of CYP7B1 mRNA (PMID 37567420)
- [lard co-treated with Cholesterol, Dietary co-treated with Dietary Sucrose co-treated with the compound co-treated with Glucose] results in decreased expression of CYP7B1 mRNA (PMID 37567420)
- [lard co-treated with Cholesterol, Dietary co-treated with Dietary Sucrose co-treated with the compound co-treated with Glucose co-treated with Herbicides] results in decreased expression of CYSRT1 mRNA (PMID 37567420)
- [lard co-treated with Cholesterol, Dietary co-treated with Dietary Sucrose co-treated with the compound co-treated with Glucose co-treated with 2,4-Dichlorophenoxyacetic Acid] results in decreased expression of D5ERTD605E mRNA (PMID 37567420)
- [lard co-treated with Cholesterol, Dietary co-treated with Dietary Sucrose co-treated with the compound co-treated with Glucose co-treated with Herbicides] results in decreased expression of DALIR mRNA (PMID 37567420)
- [lard co-treated with Cholesterol, Dietary co-treated with Dietary Sucrose co-treated with the compound co-treated with Glucose co-treated with 2,4-Dichlorophenoxyacetic Acid] results in decreased expression of DBP mRNA (PMID 37567420)
- [lard co-treated with Cholesterol, Dietary co-treated with Dietary Sucrose co-treated with the compound co-treated with Glucose] results in increased expression of DBP mRNA (PMID 37567420)
- [lard co-treated with Cholesterol, Dietary co-treated with Dietary Sucrose co-treated with the compound co-treated with Glucose] results in increased expression of DCLK1 mRNA (PMID 37567420)
- [lard co-treated with Cholesterol, Dietary co-treated with Dietary Sucrose co-treated with the compound co-treated with Glucose] results in decreased expression of DDIAS mRNA (PMID 37567420)
- [lard co-treated with Cholesterol, Dietary co-treated with Dietary Sucrose co-treated with the compound co-treated with Glucose co-treated with Glyphosate] results in increased expression of DEFB19 mRNA (PMID 37567420)
- [lard co-treated with Cholesterol, Dietary co-treated with Dietary Sucrose co-treated with the compound co-treated with Glucose co-treated with Herbicides] results in increased expression of DEPP1 mRNA (PMID 37567420)
- [lard co-treated with Cholesterol, Dietary co-treated with Dietary Sucrose co-treated with the compound co-treated with Glucose] results in increased expression of DERL3 mRNA (PMID 37567420)
- [lard co-treated with Cholesterol, Dietary co-treated with Dietary Sucrose co-treated with the compound co-treated with Glucose co-treated with Herbicides] results in decreased expression of DEUP1 mRNA (PMID 37567420)
- [lard co-treated with Cholesterol, Dietary co-treated with Dietary Sucrose co-treated with the compound co-treated with Glucose] results in increased expression of DEUP1 mRNA (PMID 37567420)
- [FGF21 gene mutant form results in increased susceptibility to the compound] which results in increased expression of DGAT1 mRNA (PMID 28123933)
- [FGF21 gene mutant form results in increased susceptibility to the compound] which results in decreased expression of DGAT2 mRNA (PMID 28123933)
- [lard co-treated with Cholesterol, Dietary co-treated with Dietary Sucrose co-treated with the compound co-treated with Glucose] results in increased expression of DHRS9 mRNA (PMID 37567420)
- [lard co-treated with Cholesterol, Dietary co-treated with Dietary Sucrose co-treated with the compound co-treated with Glucose co-treated with Glyphosate] results in increased expression of DHX58 mRNA (PMID 37567420)
- [lard co-treated with Cholesterol, Dietary co-treated with Dietary Sucrose co-treated with the compound co-treated with Glucose] results in increased expression of DIAPH3 mRNA (PMID 37567420)
- [lard co-treated with Cholesterol, Dietary co-treated with Dietary Sucrose co-treated with the compound co-treated with Glucose co-treated with Glyphosate] results in decreased expression of DIRAS2 mRNA (PMID 37567420)
- [lard co-treated with Cholesterol, Dietary co-treated with Dietary Sucrose co-treated with the compound co-treated with Glucose co-treated with Herbicides] results in increased expression of DISC1 mRNA (PMID 37567420)

Compound: Fructose (MeSH D005632)
